# Cholera
KEGG disease H00110
Category: Bacterial infectious disease

Cholera is an infection of the small intestine caused by toxigenic strains of Vibrio cholerae, mostly belonging to the O1 serogroup but also to the O139 serogroup. Seven cholera pandemics have occurred since 1817, with six pandemics originating in India and the seventh pandemic originating in Indonesia in 1961. The last outbreak is dominated by an O1 variant named El Tor and has continued to the present. The O139 serogroup was first observed in 1992 in India and associated with epidemics in localized areas.

[Pathogens]
  Vibrio cholerae O1

[Drugs]
  Tetracycline hydrochloride
  Doxycycline
  Doxycycline hyclate
  Doxycycline calcium
  Minocycline hydrochloride
  Demeclocycline hydrochloride

[Disease pathway maps]
  Vibrio cholerae infection (hsa05110)

[Classification]
  Human diseases in ICD-11 classification > 01 Certain infectious or parasitic diseases > Gastroenteritis or colitis of infectious origin > Bacterial intestinal infections > 1A00  Cholera
  Genome-based classification of infectious diseases > Bacterial infections > Infections caused by other gamma proteobacteria
  Infectious diseases by law in Japan [br08406.html]
  Specified pathogens by law in Japan [br08416.html]

[Cross-references]
  ICD-11: 1A00
  MeSH: D002771
  MedlinePlus: 000303

[References]
  Kaper JB et al. Cholera. Clin Microbiol Rev 8:48-86 (1995) PMID:7704895
  Mandal S et al. Cholera: a great global concern. Asian Pac J Trop Med 4:573-80 (2011) doi:10.1016/S1995-7645(11)60149-1
